A compound

Properties
* Formula: C13H18O7
* Exact mass: 286.1053
* Mol weight: 286.28

Name of this compound: Gastrodin
KEGG compound C16964
Also called: 4-(Hydroxymethyl)phenyl-beta-D-glucopyranoside

Cross-references
* CAS: 62499-27-8
* PubChem: 96023450
* ChEBI: 80828
* KNApSAcK: C00029516
* J-GLOBAL: J39.391F
